C4ORF19: pathway-derived functional interactions
Reactome functional interaction network. Organism: Homo sapiens.

C4ORF19 is acted on by [expression control] JUND.